Reaction: 2,3,4,5-tetrahydroxypentanal + alpha-L-Araf-(1->5)-alpha-L-Araf-(1->5)-L-Araf = arabinotetraose + H2O
Mass and charge balanced.

The same reaction in each source database:
- SABIO-RK: H2O + Arabinotetraose = Arabinose + Arabinotriose

Names: arabinan endo-1,5-alpha-L-arabinosidase
EC numbers: 3.2.1.99 (arabinan endo-1,5-alpha-L-arabinosidase)
Source identifiers: SABIO-RK 13145
MetaNetX MNXR131786
